2-hydroxypropyl-CoM lyase
KEGG ortholog K22363
Symbol: etnE
EC: 4.4.1.23

[Reactions catalysed]
- Ethylene oxide + Coenzyme M <=> 2-Hydroxyethyl-CoM (R11897)
- Chloroethylene oxide + Coenzyme M <=> 2-Chloro-2-hydroxyethyl-CoM (R11899)

[Pathways]
- Chloroalkane and chloroalkene degradation (map00625)
- Microbial metabolism in diverse environments (map01120)

[Functional classification]
- Enzymes > 4. Lyases > 4.4  Carbon-sulfur lyases > 4.4.1  Carbon-sulfur lyases (only sub-subclass identified to date) > 4.4.1.23  2-hydroxypropyl-CoM lyase

[Cross-references]
- COG: COG0620
- GO: 0050555

[References]
- Coleman NV and Spain JC. Epoxyalkane: coenzyme M transferase in the ethene and vinyl chloride biodegradation pathways of mycobacterium strain JS60. J Bacteriol 185:5536-45 (2003) doi:10.1128/JB.185.18.5536-5545.2003
